Glucocorticoid receptor (GR) signaling shifts from stress-induced analgesia to chronic stress-induced pain via NFKB and inflammasome activation in neurons and immune cells
Glucocorticoid receptor dynamics and neuroinflammation in chronic restraint stress-induced mechanical allodynia in female rats. Alejandro Pluma-Pluma, et al. J Pain. 2025 Sep;34(NA). PMC13250920, F10

Glucocorticoid receptor (GR) signaling shifts from stress-induced analgesia to chronic stress-induced pain via NF-κB and inflammasome activation in neurons and immune cells. This schematic illustrates the temporal and cellular progression of GR signaling in response to restraint stress (RS), highlighting its functional transition from anti-inflammatory/antinociceptive to pro-inflammatory/pronociceptive roles. During acute stress, GR activation suppresses NF-κB and other inflammatory mediators, promoting stress-induced analgesia. With sustained stress, GR undergoes phosphorylation (p-GR), which enhances its transcriptional activity. In the chronic phase, p-GR facilitates NF-κB activation via phosphorylation of P65 (p-P65), leading to upregulation of NLRP3, caspase-1, and IL-1β-key mediators of the inflammasome pathway and neuroinflammation. These molecular events underlie the transition to mechanical hypersensitivity and pain. The timeline indicates that these changes initiate in the spinal cord and later involve the dorsal root ganglia (DRG). These processes were observed in neurons and immune cells (microglia in the spinal cord and macrophages in the DRGs). Pharmacological inhibition of NF-κB activity reversed RS-induced pain behaviors, supporting a causal role for this pathway in the maintenance of chronic stress-induced allodynia
